Organism: Pseudomonas aeruginosa PAO1
Location: Cytoplasmic
General function: regulation of nitric oxide metabolic process

## Gene Ontology
Process: regulation of nitric oxide metabolic process

Protein: hypothetical protein (PA3697)